Automatic matches of the figure's words to Homo sapiens gene names (unchecked): MALAT1, SNHG12, TUG1, SIRT3, MTOR, BCL2, PVT1, ATG3, ATG14, ULK1, ATG13, NRBF2, ATG12, ATG5, FOXO3, ATG7, ATG10, ATG16L1, PART1, H19, MEG3, ZFAS1, NEAT1

Caption: Non-coding RNAs (ncRNAs) affecting autophagy in CVDs. Overview of the autophagy pathway (blue) highlighting the interactions with microRNAs (red) and long non-coding RNAs (lncRNAs; green) in regulating the autophagy process in CVDs. The dotted lines indicate indirect interactions. (A) Non-coding RNAs involved with vascular tissues. MicroRNAs: miR-874-5p (Zhang et al., 2020b), miR-204-5p (Tian et al., 2024), miR-183-5p (Lin et al., 2024), miR-30a (Shi et al., 2022), miR-15b-5p (Zhang et al., 2023a), miR-424-5p (Zhang et al., 2023b), miR-188-3p (Song et al., 2023), miR-92a (Cao et al., 2024), miR-130a (Zheng et al., 2021a), miR-125b-1-3p (Chen et al., 2024a), miR-145-5p (Zhang et al., 2022a), miR-21-5p (Ke et al., 2022), and miR-216a-5p (Wang et al., 2019b). Long non-coding and circular RNAs: SNHG12 (Li et al., 2019b), MALAT1 (Wang et al., 2019c; Zhu et al., 2019), PVT1 (Zhang et al., 2023c), RASSF8-AS1 (Song et al., 2023), circ0001402 (Lin et al., 2024), and circ00300442 (Yu et al., 2021). (B) Non-coding RNAs involved with cardiac tissues. MicroRNAs: miR-30a (Wang et al., 2019a), miR-873-5p (Zhu et al., 2024), miR-129-5p (Mi et al., 2023), miR-34c-5p (Zhang et al., 2022b), miR-374a-5p (Chen et al., 2021c), miR-520d-3p (Wu et al., 2021c), miR-383-5p (Liu et al., 2024a), miR-485-5p (Zhou et al., 2020), miR-103-3p (Xue et al., 2023), miR-384-5p (Zhang et al., 2019), miR-490-3p (Wu et al., 2021b), miR-494 (Ning et al., 2020), miR-143 (Lv et al., 2021), miR-20b (Wang et al., 2019c; Qiu et al., 2021), miR-378a-3p (Zhao et al., 2020), miR-302a-3p (Zeng et al., 2024), and miR-186 (Ouyang et al., 2020). Long non-coding and circular RNAs: AK088388 (Wang et al., 2019a), TUG1 (You et al., 2020; Tan et al., 2023), H19 (Lv et al., 2021), MALAT1 (Wang et al., 2019c), NEAT1 (Zhao et al., 2020), PART1 (Zeng et al., 2024), MEG3 (Mi et al., 2023), TTTY15 (Chen et al., 2021c), ZFAS1 (Liu et al., 2024b), circHIPK2 (Zhou et al., 2020), and circ-HIPK3 (Qiu et al., 2021).Created with Biorender.com
Paper: Cardiovascular diseases in the elderly: possibilities for modulating autophagy using non-coding RNAs. Silvia Scalabrin, et al. Front Cell Dev Biol. 2025;13(NA). PMC12350270, F3
Pathway figure: Non-coding RNAs (ncRNAs) affecting autophagy in CVDs
